Compound: Canthaxanthin
KEGG compound C08583

[Properties]
Formula: C40H52O2
Exact mass: 564.3967
Mol weight: 564.84

[Reactions]
Echinenone + 2 Reduced acceptor + 2 Oxygen <=> Canthaxanthin + 2 Acceptor + 3 H2O (R07563, EC 1.14.99.63)
Canthaxanthin + 2 Reduced ferredoxin + H+ + Oxygen <=> Phoenicoxanthin + 2 Oxidized ferredoxin + H2O (R07568, EC 1.14.15.24)
Echinenone <=> Canthaxanthin (R12180)

[Pathways]
Carotenoid biosynthesis (map00906)
Metabolic pathways (map01100)
Biosynthesis of secondary metabolites (map01110)

[Modules]
Astaxanthin biosynthesis, beta-carotene => astaxanthin (M01044)

[Classification]
Lipids > PR  Prenol lipids > PR01 Isoprenoids > PR0107 C40 isoprenoids (tetraterpenes)
Phytochemical compounds > Terpenoids > Carotenoids and apocarotenoids > Carotenoids

[Cross-references]
CAS: 514-78-3
PubChem: 10776
ChEBI: 3362
LIPIDMAPS: LMPR01070264
KNApSAcK: C00000922
PDB-CCD: 45D[PDBj]
J-GLOBAL: J6.290A
